Organism: Shewanella sp. (strain ANA-3)

Sub-pathway: (R)-pantoate from 3-methyl-2-oxobutanoate
Step 1 of 2: 3-methyl-2-oxobutanoate hydroxymethyltransferase, gene panB (Shewana3_3408), UniProt A0L0R2, EC 2.1.2.11
  (6R)-5,10-methylene-5,6,7,8-tetrahydrofolate + 3-methyl-2-oxobutanoate + H2O = 2-dehydropantoate + (6S)-5,6,7,8-tetrahydrofolate [RHEA:11824]
  Cofactors: Mg(2+)
  Location: Cytoplasm
  Function: Catalyzes the reversible reaction in which hydroxymethyl group from 5,10-methylenetetrahydrofolate is transferred onto alpha-ketoisovalerate to form ketopantoate.
  Evidence for the pathway: by sequence model

Sub-pathway: (R)-pantothenate from (R)-pantoate and beta-alanine
Step 1 of 1: Pantothenate synthetase, gene panC (Shewana3_3409), UniProt A0L0R3, EC 6.3.2.1
  (R)-pantoate + beta-alanine + ATP = (R)-pantothenate + AMP + diphosphate + H(+) [RHEA:10912]
  Location: Cytoplasm
  Function: Catalyzes the condensation of pantoate with beta-alanine in an ATP-dependent reaction via a pantoyl-adenylate intermediate.
  Evidence for the pathway: by sequence model

Pathway: (R)-pantothenate biosynthesis (cofactor biosynthesis) in Shewanella sp. (strain ANA-3).
